GLC7 regulates exit from mitosis downstream of Cdc28
GO-CAM causal activity model. Organism: Saccharomyces cerevisiae S288C.

Activities:
1. activity of GLC7 [genetic interaction: PMID 37690059]
   is causally upstream of or within positive regulation of exit from mitosis [genetic interaction: PMID 37690059]

Gene products: GLC7